fatty acid α-oxidation I (plants)

Organism: Arabidopsis thaliana
Source: AraCyc PMN 17

Steps:
1. a fatty acid + dioxygen => a 2(R)-hydroperoxy fatty acid (EC 1.13.11.92; RXN-4121)
   enzyme: fatty acid α-dioxygenase, encoded by DOX2 (AT1G73680); evidence: PMID 19759339. Note: DOX2 can act on a number of different saturated and unsaturated fatty acids in enzyme assays of various lengths, ranging from C14:0 (tetradecanoate) and C18:3 (linoleate) and very long chain fatty acids like C30:0 [PMID 19759339]. It shows a preference for C14:0 (tetradecanoate), C18:1 (oleate), C18:2 (linoleate), and C18:3 (linoleate) [PMID 19759339]. Although it is found in a different phylogenetic clade from DOX1, it shows similar fatty acid α-dioxygenase activity [PMID 19759339].
   follows step 3
2. a 2(R)-hydroperoxy fatty acid + H+ => a fatty aldehyde + CO2 + H2O (RXN-4122; spontaneous)
3. a fatty aldehyde + NAD+ + H2O => a fatty acid + NADH + 2 H+ (EC 1.2.1.3; RXN-4142)
   enzyme: aldehyde dehydrogenase (NAD+), encoded by AT1G44170; evidence: PMID 24463048
4. a 2(R)-hydroperoxy fatty acid + a reduced electron acceptor => a (2R)-2-hydroxy fatty acid + H2O + an oxidized electron acceptor (RXN-4141)
   no enzyme is linked to this step in the database
   follows step 1

Genes (10): ALPHA DOX2, ALDH3H1, DOX1, ALDH2B7, ALDH2C4, ALDH2B4, ALDH3F1, ALDH22A1, ALDH3I1, ALDH7B4

Identifier: PWY-2501
Pathway class: Fatty Acid Degradation
References: PMID 12432929, 10938370, 10455113, 14522973, 12060227

Summary:
Supporting evidence for this pathway in Arabidopsis thaliana col: Enzyme(s) that catalyzes one or more of the key reactions in this pathway were predicted in Arabidopsis thaliana col. Summary from MetaCyc: Although β-oxidation is the major route for fatty acid degradation, fatty acids can also be subject to α- and ω-oxidation. There are several forms of α-oxidation. In this pathway a fatty acid is oxidized at the α-position (C-2) to give rise to a 2-hydroperoxy fatty acid. A different type of α-oxidation, used for the degradation of β-methyl-branched fatty acids, is described at 3-methyl-branched fatty acid α-oxidation. 2-hydroperoxy fatty acids are chemically unstable and are quickly converted to chain-shortened (by one carbon) fatty aldehydes through decarboxylation, or to 2-hydroxy fatty acids. The chain-shortened fatty aldehydes are further oxidized to free fatty acids which can enter the next round of α-oxidation. The conversion of the intermediate 2(R)-hydroperoxy fatty acids to 2(R)-hydroxy fatty acids may be spontaneous or catalyzed by a peroxidase [PMID 12432929]. It was reported that pea α-dioxygenase catalyzes both the dioxygenation and the peroxidation activities [PMID 10938370]. The conversion of the chain-shortened aldehydes to corresponding fatty acids may be spontaneous or catalyzed by an NAD+ oxidoreductase. An enzyme with such activity, described as "a 50 kDa subunit of α-dioxygenase" was described from pea [PMID 10938370]. Both polysaturated and unsaturated fatty acids are effective substrates in the pathway. Among the tested substrates are laurate, palmitate, stearate, oleate, linoleate, linolenate, and arachidonate. The physiological role of fatty acid α-oxidation in plants is not clear, but the process has been correlated with responses to both biotic and abiotic stresses, such as wounding and plant-pathogen interactions [PMID 12060227, 14522973]. It has also been noted that α-dioxygenase in pea is induced only during seed germination [PMID 10938370].
